Kidney Cell Pyroptosis in Chronic Kidney Disease and the Effects of Traditional Chinese Medicine
Mechanisms of Kidney Cell Pyroptosis in Chronic Kidney Disease and the Effects of Traditional Chinese Medicine. Baozhu Ding, et al. Evid Based Complement Alternat Med. 2021;2021:1173324. PMC8523237, F1

Mechanisms of kidney cell pyroptosis in chronic kidney disease. (1) (NLRP3-caspase-1-GSDMD pathway) PAMPs and DAMPs activate NLRP3 molecules, NLRP3 oligomerizing to form the NLRP3 complex, which recruits procaspase-1 monomers through the adapter protein ASC, activating caspase-1. Caspase-1 processes the pro-IL-1β/pro-IL-18 to generate mature IL-1β/IL-18, and in the meantime, GSDMD is cleaved to produce GSDMD-NT, which damage the cell membrane eventually leading to pyroptosis. Then, IL-1β and IL-18 are released extracellularly, initiating the inflammatory response. Simultaneously, pyroptosis promotes the release of intracellular DAMP, further inducing pyroptosis in other cells and forming a positive feedback loop, aggravating renal inflammation damage. (2) (NLRP1-caspase-1-GSDMD pathway) Bacterial muramyl dipeptide, anthrax toxin, etc., can activate the NLRP1 inflammasome. The NLRP1 molecule C-terminal CARD domain can be directly activated by interacting with the CARD domain of procaspase-1, then activating caspase-1. The next steps are similar to the NLRP3 pathway. (3) (AIM2-caspase-1-GSDMD pathway) dsDNA can bind to and activate the C-terminal HIN200 domain of AIM2, and the PYD domain of the activated AIM2 molecule interacts with that of the ASC molecule to activate ASC. The CARD domain of activated ASC combines with the CARD domain of procaspase-1 to form AIM2 inflammasome, and procaspase-1 cuts and activates itself, eventually causing pyroptosis. (4) (LPS-caspase-4/5/11-GSDMD pathway) When the pathogen invades the kidney cells, the component of LPS, lipid A, binds to and activate the CARD domain of caspase-11, thereby cleaving GSDMD and causing pyroptosis. Meanwhile, the gap junction protein 1 (pannexin 1) transmembrane channel is cleaved, forming a pathway, along which the intracellular ATP is released. ATP binds to the membrane P2X7 receptor, opening the nonselective P2X7 positive ion channel, which causes intracellular K+ outflow and extracellular Na+ and Ca2+ inflow, and finally the cell membrane is damaged, leading to pyroptosis. (5) (ATP-caspase-3-GSDME pathway) ATP can activate caspase-3 in macrophages and lyse GSDME protein to produce GSDME-NT. GSDME-NT is similar to GSDMD-NT, leading to membrane pore formation, eventually resulting in pyroptosis.

Possible Homo sapiens genes, matched automatically to the figure's text: NLRP3, NLRP1, AIM2, DMD
